Automatic matches of the figure's words to Homo sapiens gene names (unchecked): TNF, FAS, GRB2, TRADD, TRAF2, DAXX, ECSIT, GCK, MPI, NLK, JUN, SRF

Caption: MAPK signaling pathway and its engaged components in enrichment analysis of miR-133a-5p
Paper: Evaluation of Silencing Effect of miR-133a-5p Mimic on TIM-3 Expression in AML (HL-60) Cell Line. Zohreh Hojati, et al. Indian J Clin Biochem. 2020 Jul;35(3):359-366. PMC7326904, F1
Pathway figure: Evaluation of Silencing Effect of miR-133a-5p Mimic on TIM-3 Expression in AML (HL-60) Cell Line
